Sequence Requirements for miR-424-5p Regulating and Function in Cancers
Sequence Requirements for miR-424-5p Regulating and Function in Cancers. Jiangying Xuan, et al. Int J Mol Sci. 2022 Apr;23(7):4037. PMC8999618, F3

MiR-424-5p can regulate ovarian cancer progression in 4 different ways. (i) MiR-424-5p can inhibit ACSL4 to prevent hypertrophy of primary ovarian cancer. (ii) MiR-424-5p decreases the expression of KIF23 to inhibit the proliferation and migration of ovarian cancer. (iii) MiR-424-5p targets CCNE1J directly to activate the E2F1-pRb signaling pathway, which results in an antitumor effect. (iv) MiR-424-5p increases the expression of MIEF2 to facilitate the Warburg effect.

Candidate Homo sapiens genes, from OCR of the figure and alias matching: CTNNB1, APC, AMER1, SMAD4, KIF23, PRC1, SMAD3, APAF1, CASP3, CCND1, ACSL4, MIEF2, MAL, BCL2, MTOR, UCP2, SIRT3, STAT3
Candidate Mus musculus genes, from OCR of the figure and alias matching: Ctnnb1, Apc, Amer1, Smad4, Kif23, Prc1, E2f1, Smad3, Apaf1, Casp3, Ccnd1, Acsl4, fa, ras, Mief2, Mal, Bcl2, Mtor, Ucp2, Sirt3, Stat3
